MNXR151487: Gly-Try aminopeptidase

Reaction: glycine + L-tyrosine = Gly-Tyr + H2O
Not balanced or not checked.
Compounds:
- glycine (MNXM29; chebi:57305), C2H5NO2, charge 0, SMILES [NH3+]CC(=O)[O-]
- L-tyrosine (MNXM76; chebi:58315), C9H11NO3, charge 0, SMILES [NH3+][C@@H](CC1=CC=C(O)C=C1)C(=O)[O-]
- Gly-Tyr (MNXM740896; seedM:cpd15606)
- H2O (WATER; mnx:WATER), H2O, charge 0, SMILES [H]O[H]
EC numbers: 3.4.11.2 (membrane alanyl aminopeptidase)

The same reaction in each source database:
- ModelSEED rxn12847 (Gly-Try aminopeptidase): H2O + Gly-Tyr = Glycine + L-Tyrosine
